Text mining of the figure suggests these Homo sapiens genes: PAF1, APC, TFPI, ACE2

Caption: Therapeutic Effects of Heparin in COVID-19. Lung infection by SARS-CoV-2 can trigger a systemic inflammatory process, which is also associated with an increased occurrence of procoagulant factors found in severe cases of COVID-19. Low molecular weight Heparin (LMWH) shows effects in 3 main ways: 1. Antiviral effect: the entrance of SARS-CoV-2 in the endothelial and epithelial cells depends on its interaction with the cell surface heparan sulfate; thus, the binding of heparin to the viral spike protein can inhibit this interaction, decreasing viral cell invasion. Heparin has shown its antiviral effect on other viruses such as HIV (competing for the receptor) and ZIKV (indirect action, abrogating the viral-induced cytotoxic effect). 2. Anticoagulant effect: the uncontrolled blood clot formation can be controlled by the anticoagulant function inherent to heparin, mediated by the interaction of heparin and anti-thrombin-3 glycoprotein (AT3), potentiating the AT3 inactivation of thrombin, an essential factor for the formation of thrombi. 3. Anti-inflammatory effect: heparin has widely known anti-inflammatory effects, mainly canceling pro-inflammatory mediators, such as TNF-α, IL-6, and LTB4, which leads to decreased migration and activation of immune cells, preventing against the systemic inflammatory response. ACE2, Angiotensin-converting enzyme 2; APC, activated protein C; AT3, Antithrombin-III; CK, creatine kinase; CRP, C-reactive protein; ESR, erythrocyte sedimentation rate; HS, heparan sulfate; IL, interleukin; LDH, lactate dehydrogenase; PAI-1, Plasminogen activator inhibitor 1, TF, Tissue factor, TFPI, Tissue factor pathway inhibitor; TNF, Tumor necrosis factor; VII, Factor VII.
Paper: The Use of the Anticoagulant Heparin and Corticosteroid Dexamethasone as Prominent Treatments for COVID-19. Heloísa Antoniella Braz-de-Melo, et al. Front Med (Lausanne). 2021;8:615333. PMC8102695, F1
Pathway figure: Use of the Anticoagulant Heparin and Corticosteroid Dexamethasone as Prominent Treatments for COVID-19
